Source: MetaCyc pathway diagram

Processes:
1. H2O + a β-(1,4)-D-mannan => β-1,4-D-mannobiose
   catalysed by: ManA (needs or is activated by Mn2+) (inhibited by p-chloromercuribenzoate, Cu2+, N-bromosuccinimide, diethylpyrocarbonate, Hg2+)
2. β-1,4-D-mannobiose <=> β-D-mannosyl-(1→4)-D-glucose
   catalysed by: cellobiose 2-epimerase / mannobiose 2-epimerase
3. phosphate + β-D-mannosyl-(1→4)-D-glucose <=> D-glucopyranose + α-D-mannose 1-phosphate
   catalysed by: RAMP1; 4-O-β-D-mannosyl-D-glucose phosphorylase
4. a β-(1,4)-mannan oligosaccharide + phosphate <=> a β-(1,4)-mannan oligosaccharide + α-D-mannose 1-phosphate
   catalysed by: RAMP2
5. α-D-mannose 1-phosphate <=> D-mannopyranose 6-phosphate
   catalysed by: CpsG; AlgC; phosphomannomutase (needs or is activated by α-glucose 1,6-bisphosphate); ManB; phosphomannose mutase; phosphomannomutase
6. D-mannopyranose 6-phosphate <=> F6P
   catalysed by: PMI [cytoplasm] (inhibited by D-erythrose 4-phosphate [cytoplasm], D-mannonate 6-phosphate [cytoplasm], 2-deoxy-6-phospho-D-gluconate [cytoplasm], D-mannitol 1-phosphate [cytoplasm]); GDP-D-mannose pyrophosphorylase / phosphomannose isomerase; ManA (needs or is activated by Zn2+) (inhibited by 5-phospho-D-arabinonohydroxamate); phosphomannose isomerase; AlgA (needs or is activated by Mn2+, Ni2+, Co2+, Mg2+) (inhibited by L-dithiothreitol)
7. a β-(1,4)-D-mannan + H2O => 2 a β-(1,4)-mannan oligosaccharide
   catalysed by: ManA; ManB

Pathway name: β-(1,4)-mannan degradation

Identifier: PWY-7456
